Pathway: peptidoglycan biosynthesis
Organism: Lysinibacillus sphaericus (strain C3-41)

Class: Cell wall biogenesis

Member: UDP-N-acetylmuramate--L-alanine ligase, gene murC (Bsph_4205), UniProt B1HX90, EC 6.3.2.8
  UDP-N-acetyl-alpha-D-muramate + L-alanine + ATP = UDP-N-acetyl-alpha-D-muramoyl-L-alanine + ADP + phosphate + H(+) [RHEA:23372]
  Location: Cytoplasm
  Evidence for the pathway: by sequence model
Member: Glutamate racemase, gene murI (Bsph_4048), UniProt B1HW77, EC 5.1.1.3
  L-glutamate = D-glutamate [RHEA:12813]
  Function: Provides the (R)-glutamate required for cell wall biosynthesis.
  Evidence for the pathway: by sequence model
